Lycopene epsilon cyclase, chloroplastic (LUT2, UniProt Q38932)

Organism: Arabidopsis thaliana
EC: 5.5.1.18

Function
Involved in carotenoid biosynthesis. Catalyzes the single epsilon-cyclization reaction which converts lycopene to delta-carotene and neurosporene to alpha-zeacarotene (PubMed:8837512, PubMed:11226339). Required for lutein biosynthesis (PubMed:9789087).

Reactions catalysed
Lycopene => δ-Carotene
δ-Carotene => epsilon,epsilon-Carotene